# PARN (poly(A)-specific ribonuclease)

Organism: Homo sapiens
Source: PhosphoSitePlus regulatory sites

Modified sites with a known effect (2):
- S557 phosphorylation: NHYYRNNsFTAPSTV | process: cell cycle regulation | PMID 20932473
- K566 acetylation: TAPSTVGkRNLSPSQ | function: enzymatic activity, inhibited | note: K566 regulates levels of adenylated hTR | PMID 32457045

Protein type: EC 3.1.13.4; Nucleolus; RNA-binding; Ribonuclease
UniProt: O95453
